Relations of Homo sapiens CYP3A5 in PathBank, through Pathway Commons
The pairs below are inferred automatically from reactions and complexes. Any citations are for those, not for the pair itself.

CYP3A5 catalyses a step that follows the step catalysed by CYP19A1 [PMID 16949385, 26239802, 31102695, 34189909].
CYP3A5 catalyses a step that precedes the step catalysed by MPO [PMID 10994872, 21402134, 26302866, 31248982].